EC 2.4.1.302, L-noviosyl transferase (SABIO-RK enzyme)
Other names: EC Classification 2.4.1.302
Class: Transferases > Glycosyltransferases > Hexosyltransferases

Reactions measured:
- Novobiocic acid + dTDP-L-noviose <-> dTDP + Desmethyldescarbamoylnovobiocin
- Novobiocic acid analog + dTDP-L-noviose <-> dTDP + Desmethyl descarbamoyl novobiocin analog